SynGO synapse annotation of Kif1a
GO-CAM causal activity model. Organism: Rattus norvegicus.
Rationale: Authors showed that motor protein KIF1A is involved in the transport of postsynaptic DCVs and in this process interacts with dendritic spine resident proteins. - KIF1A directly interacts with CaM and with the scaffolds liprin-α and TANC2. - KIF1A is regulated by a Ca2+/CaM-dependent mechanism, which allows for DCV loading. - Liprin-α and TANC2 are static PSD proteins that are not part of the KIF1A-DCV complex. - KIF1A-driven DCVs are recruited to dendritic spines by liprin-α and TANC2. "Co-expression of HA-KIF1A with GFP-TANC2 or GFP-liprin-α2 showed that ~10% KIF1A-FL co-clustered with TANC2 and liprin-α2 in dendritic spines (Figure 7A)." "We showed that calcium, acting via CaM, enhances KIF1A binding to DCVs and increases vesicle motility. In contrast, liprin-α and TANC2 are not part of the KIF1A-cargo complex but capture DCVs at dendritic spines.". Experimental description: M&M: "Female pregnant Wister rats were obtained from Janvier Laboratories. Hippocampal neurons were obtained from embryos of both genders at the embryonic day 18 (E18) stage of development."
Gene products: Kif1a

Annotated activities:
1. activity of Kif1a [RNAi, cell-based assay, confocal microscopy, direct assay, over expression analysis: PMID 30021165]
   occurs in: postsynapse (part of glutamatergic synapse (part of hippocampal formation)) [PMID 30021165]